A biochemical reaction

[Equation]
(S)-cis-N-Methylcanadine + [Reduced NADPH---hemoprotein reductase] + Oxygen <=> Allocryptopine + [Oxidized NADPH---hemoprotein reductase] + H2O

[Compounds]
- H2O (C00001, H2O)
- Oxygen (C00007, O2)
- Allocryptopine (C02134, C21H23NO5)
- (S)-cis-N-Methylcanadine (C02915, C21H24NO4)
- [Reduced NADPH---hemoprotein reductase] (C03024)
- [Oxidized NADPH---hemoprotein reductase] (C03161)

[Substrate-product pairs]
- Allocryptopine / (S)-cis-N-Methylcanadine (RC01007)

[Pathways]
- Isoquinoline alkaloid biosynthesis (map00950)
- Biosynthesis of secondary metabolites (map01110)

The reaction described above: (S)-cis-N-methylcanadine,[reduced NADPH---hemoprotein reductase]:oxygen oxidoreductase (14-hydroxylating)
KEGG reaction R03842

[Enzymes]
- methyltetrahydroprotoberberine 14-monooxygenase (EC 1.14.14.97)

[Orthologs]
- methyltetrahydroprotoberberine 14-monooxygenase (CYP82N4, K21692)

[Cross-references]
- RHEA: 23687
